# (Man)5
KEGG glycan G07284

[Properties]
* Mass: 828.7
* Composition: (Man)5

[Cross-references]
* CCSD
* :
* 9798
* 12557
* 14009
* GlyTouCan:
* G09955UR
* JCGGDB:
* JCGG-STR013090
